# INO80 chromatin remodeling complex
Organism: Saccharomyces cerevisiae S288C
Complex Portal accession: CPX-863
Also called: INO80 chromatin remodeling complex; Ino80 ATPase
Assembly: Hetero 25-mer

Chromatin remodeling complex with both DNA-dependent ATPase activity, as well as 3'-5' helicase activity. Mobilizes mononucleosomes in an ATP-dependent manner thus regulating a distinct subset of genes. Also involved in multiple DNA repair pathways by its nucleosome remodeling ability, by regulating the accessibility of DNA repair proteins around the DNA double strand break site and by facilitating efficient homologous recombination.

Properties: MW = 1000 - 1500 kDa. An asymmetric, embryo-shaped structure that consists of a globular head that is connected to a body and foot via a neck. The overall dimensions are 310 × 210 × 160A. The globular head has a diameter of approximately 120 A and is formed by the Rvb1/2 heterododecamer. It is positioned laterally on one end of the cone-shaped neck-body-foot structure, creating a sharp kink in INO80 with a prominent groove.

Gene Ontology: chromatin remodeling (GO:0006338); Ino80 complex (GO:0031011); nucleosome binding (GO:0031491); ATPase activity (GO:0016887); DNA repair (GO:0006281); regulation of transcription, DNA-templated (GO:0006355); ATP binding (GO:0005524); nucleus (GO:0005634); ATPase-dependent chromatin remodeler activity (GO:0140658)

Components:
- IES6 (Chromatin-remodeling complex subunit IES6, UniProt P32617), 1 copy
- TAF14 (Transcription initiation factor TFIID subunit 14, UniProt P35189), 1 copy
- IES5 (Ino eighty subunit 5, UniProt P40060), 1 copy
- IES2 (Ino eighty subunit 2, UniProt P40154), 1 copy
- IES1 (Ino eighty subunit 1, UniProt P43579), 1 copy
- INO80 (Chromatin-remodeling ATPase INO80, UniProt P53115), 1 copy
- ARP5 (Actin-related protein 5, UniProt P53946), 1 copy
- ACT1 (Actin, UniProt P60010), 1 copy
- ARP4 (Actin-related protein 4, UniProt P80428), 1 copy
- NHP10 (Non-histone protein 10, UniProt Q03435), 1 copy
- RVB1 (RuvB-like protein 1, UniProt Q03940), 6 copies
- IES4 (Ino eighty subunit 4, UniProt Q08561), 1 copy
- IES3 (Ino eighty subunit 3, UniProt Q12345), 1 copy
- ARP8 (Actin-like protein ARP8, UniProt Q12386), 1 copy
- RVB2 (RuvB-like protein 2, UniProt Q12464), 6 copies

EC: 3.6.4.12
Evidence: physical interaction evidence used in manual assertion (ECO:0000353); intact:EBI-515508
References: PMID 17316710, PMID 17320816